Microhomology-mediated end joining: a back-up survival mechanism or dedicated pathway?
Microhomology-mediated end joining: a back-up survival mechanism or dedicated pathway?. Agnel Sfeir, et al. Trends Biochem Sci. ;40(11):701-714. PMC4638128, F4

The choice between C-NHEJ, MMEJ and HR is regulated by multiple factors and influenced by the cell cycle. Low CDK activity in G1 enables Ku-dependent NHEJ activity. Increased CDK in S/G2 promotes limited resection by MRN-CtIP and results in a concomitant loss of Ku binding to DSBs. This enables both MMEJ and HR to act. Extensive resection by Exo1 or Blm-Dna2, binding of RPA and subsequent loading of Rad51 are required for HDR. By contrast, the activity of Polθ favors MMEJ, and inhibits HR. In S. cerevisiae RPA inhibits MMEJ by counteracting annealing between MH.

Text mining of the figure suggests these Homo sapiens genes: EXO1, LIG4, RAD51, POLE
Text mining of the figure suggests these Mus musculus genes: Exo1, Lig4, Rad51, Pole
